Losartan
Macaca fascicularis, Comparative Toxicogenomics Database, MeSH D019808

Losartan results in increased expression of protein:
- REN (PMID 8423551)

Effects on cell and tissue processes:
- Losartan results in decreased regulation of blood pressure, in Cardiovascular System (PMID 8423551)
